C10orf12: innate immunity interactions
Curated in InnateDB. Organism: Homo sapiens.

C10orf12 interacts with Stat3 (physical association). pull down, epithelial cell, embryonic kidney cell line, PMID 24013128